WSB1 (WD repeat and SOCS box containing 1)
Signalling relations curated in SPIKE. Organism: Homo sapiens.

- Downstream: WSB1 inhibits (-) HIPK2 by ubiquitination [Bitomsky 2009, PMID 19788416]
- Interacts with: CFTR (Y2H) [PMID 17145710]